genistin
Mus musculus, Comparative Toxicogenomics Database, MeSH C040641

Genistin results in increased expression of mRNA:
- Ltf (PMID 20049207)

Interactions in context:
- genistin inhibits the reaction [Lipopolysaccharides results in increased activity of CEBPB protein] (PMID 15832817)
- genistin inhibits the reaction [Lipopolysaccharides results in increased expression of NOS2 protein] (PMID 15832817)
- genistin inhibits the reaction [Lipopolysaccharides results in increased expression of PTGS2 mRNA] (PMID 21341175)

Effects on cell and tissue processes:
- genistin inhibits the reaction [Lipopolysaccharides results in increased positive regulation of NF-kappaB transcription factor activity], in RAW 264.7 Cells (PMID 15832817)
- genistin inhibits the reaction [Lipopolysaccharides results in increased positive regulation of nitric oxide biosynthetic process], in RAW 264.7 Cells (PMID 15832817)
- genistin inhibits the reaction [[Lipopolysaccharides results in increased positive regulation of nitric oxide biosynthetic process] which results in increased abundance of Nitrogen Oxides], in RAW 264.7 Cells (PMID 15832817)
- genistin inhibits the reaction [Lipopolysaccharides results in increased prostaglandin biosynthetic process], in Macrophages, Cell Line (PMID 21341175)
